Automatic matches of the figure's words to Homo sapiens gene names (unchecked): FAS, TNF, BID, CASP8, CASP9, CASP3, TRAF2, FADD, DAXX
Automatic matches of the figure's words to Mus musculus gene names (unchecked): Fas, Tnf, Bid, Casp8, Casp9, Casp3, Traf2, Fadd, Rip, Daxx

Caption: Hsp70 is thought to promote survival and block apoptosis through interactions with multiple steps in the pathway. For some substrates, Hsp70’s role appears to be stabilization of the substrate, while it appears to mediate the degradation of other substrates. The regulatory mechanisms that govern these activities are not known. See the main text and for references.
Paper: Heat Shock Protein 70 (Hsp70) as an Emerging Drug Target. Christopher G. Evans, et al. J Med Chem. ;53(12):4585-4602. PMC2895966, F2
Pathway figure: Heat Shock Protein 70 (Hsp70) as an Emerging Drug Target
